3,N(4)-ethenocytosine
Homo sapiens, Comparative Toxicogenomics Database, MeSH C018289

Interactions in context:
- MBD4 protein affects the glycosylation of 3,N(4)-ethenocytosine (PMID 11056019)
- TDG protein results in increased metabolism of 3,N(4)-ethenocytosine (PMID 10626224)
